MNXR186552: reaction in the MetaNetX namespace

Reaction: chlorophyllide a + O2 = dinoflagellate luciferin + Mg(2+)
Not balanced or not checked.
Compounds:
- chlorophyllide a (MNXM1108183; chebi:16900), C35H34MgN4O5, charge 0, SMILES C=CC1=C2C=C3C(C)=C(CC)C4=[N+]3[Mg-2]35N2C(=C1C)C=C1[C@@H](C)[C@H](CCC(=O)O)C(=[N+]13)C1=C2C(=C(C)C(=C4)N25)C(=O)[C@@H]1C(=O)OC
- O2 (MNXM735438; chebi:15379), O2, charge 0, SMILES O=O
- dinoflagellate luciferin (MNXM1371759; chebi:61796), C33H39N4O6, charge -1, SMILES C=CC1=C(C)C(=O)NC1CC1=C(C)C(CC)=C(CC2=C(C)C3=C(N2)/C(=C2\[NH2+][C@H](C(=O)[O-])[C@@H](C)[C@@H]2CCC(=O)[O-])CC3=O)N1
- Mg(2+) (MNXM653; chebi:18420), Mg, charge 2, SMILES [Mg+2]

The same reaction in each source database:
- ModelSEED rxn45869: O2 + Chlorophyllide = Mg + Dinoflagellate luciferin
